Ortholog: cell death protein 3
KEGG ortholog K20106
Symbol: CED-3

[Pathways]
  Apoptosis - multiple species (map04215)
  Axon regeneration (map04361)

[Functional classification]
  KEGG Orthology (KO) > Brite Hierarchies > Protein families: metabolism > Peptidases and inhibitors
  Peptidases and inhibitors > Cysteine peptidases > Family C14: caspase family

[Genes in model organisms]
  Caenorhabditis elegans (nematode): ced-3

[References]
  Pinan-Lucarre B et al. The core apoptotic executioner proteins CED-3 and CED-4 promote initiation of neuronal regeneration in Caenorhabditis elegans. PLoS Biol 10:e1001331 (2012) doi:10.1371/journal.pbio.1001331
  Yuan J et al. The C. elegans cell death gene ced-3 encodes a protein similar to mammalian interleukin-1 beta-converting enzyme. Cell 75:641-52 (1993) PMID:8242740
